ModelSEED biochemistry: compounds

alpha-D-Glucosyl-protein (cpd00839): formula C6H11O6R, charge 0, mass 180.0; SMILES *O[C@H]1O[C@H](CO)[C@@H](O)[C@H](O)[C@H]1O; KEGG C01140; reaction: ADPglucose + Protein <=> ADP + alpha-D-Glucosyl-protein (rxn06164)
5'-Phosphomononucleotides (cpd00846): formula C5H9O7PR, charge -1, mass 213.0; KEGG C01150
Methyl 2-diazoacetamidohexonate (cpd00901): formula C9H16N3O3, charge 1, mass 214.0; SMILES CCCC[C@H](NC(=O)C[N+]#N)C(=O)OC; InChIKey OZHCMJTXDLRZPF-ZETCQYMHSA-O; KEGG C01223
3'-Deoxydihydrostreptomycin 6-phosphate (cpd00929): formula C21H43N7O14P, charge 1, mass 649.0; SMILES C[NH2+][C@@H]1[C@H](O[C@H]2[C@H](O[C@H]3[C@H](O)[C@@H](OP(=O)([O-])[O-])[C@H]([NH+]=C(N)N)[C@@H](O)[C@@H]3[NH+]=C(N)N)O[C@@H](C)[C@@H]2CO)O[C@@H](CO)[C@H](O)[C@H]1O; InChIKey LJIOWVLIRDRGSB-MLIDHZNVSA-O; KEGG C01266
Dihydrostreptomycin 3'alpha,6-bisphosphate (cpd00940): formula C21H42N7O18P2, charge -1, mass 744.0; SMILES C[NH2+][C@@H]1[C@H](O[C@H]2[C@H](O[C@H]3[C@H](O)[C@@H](OP(=O)([O-])[O-])[C@H]([NH+]=C(N)N)[C@@H](O)[C@@H]3[NH+]=C(N)N)O[C@@H](C)[C@]2(O)COP(=O)([O-])[O-])O[C@@H](CO)[C@H](O)[C@H]1O; InChIKey ZDDYYKRGKUKSLN-TWBNDLJKSA-M; synonyms (1R,2S,3S,4R,5S,6S)-2,4-bis{[amino(iminio)methyl]amino}-3,6-dihydroxy-5-(phosphonatooxy)cyclohexyl 5-deoxy-2-O-[2-deoxy-2-(methylammonio)-alpha-L-glucopyranosyl]-3-C-[(phosphonatooxy)methyl]-alpha-L-lyxofuranoside; dihydrostreptomycin 3'-alpha-6-bisphosphate; dihydrostreptomycin 3'alpha,6-bisphosphate anion; KEGG C01280; MetaCyc DIHYDROSTREPTOMYCIN-3-ALPHA-6-BISPHOSPH; ChEBI 58259; reaction: ATP + Dihydrostreptomycin 6-phosphate <=> ADP + H+ + Dihydrostreptomycin 3'alpha,6-bisphosphate (rxn02436)
2,6-Dichlorophenol-4-(p-benzoquinone imine) (cpd00944): formula C16H11Cl2NO2, charge 0, mass 318.0; SMILES Oc1c(Cl)cc(Nc2ccc(O)c3ccccc23)cc1Cl; InChIKey UUEZOGDOXAUWAB-UHFFFAOYSA-N; synonyms 2,6-Dichlorophenol-4-(1,4-naphthoquinone imine); KEGG C01285
1,4-beta-D-Galactosyl-(alpha-1,3-L-fucosyl)-N-acetyl-D-glucosaminyl- R (cpd00959): formula C20H34NO15R, charge 0, mass 529.0; SMILES *O[C@@H]1O[C@H](CO)[C@@H](O[C@@H]2O[C@H](CO)[C@H](O)[C@H](O)[C@H]2O)[C@H](O[C@@H]2O[C@@H](C)[C@@H](O)[C@@H](O)[C@@H]2O)[C@H]1NC(C)=O; synonyms 1,4-beta-D-Galactosyl-(alpha-1,3-L-fucosyl)-N-acetyl-D-glucosaminyl-R; KEGG C01311; reaction: GDP-L-fucose + 1,4-beta-Galactosyl-N-acetyl-D-glucosaminyl-R <=> GDP + H+ + 1,4-beta-D-Galactosyl-(alpha-1,3-L-fucosyl)-N-acetyl-D-glucosaminyl- R (rxn06400)
(S)-N-[3-(3,4-Methylenedioxyphenyl)-2-(mercaptomethyl)-1- oxoprolyl]glycine (cpd00961): formula C15H17N2O6S, charge -1, mass 353.0; SMILES O=C([O-])CNC(=O)[C@@H]1CC(c2ccc3c(c2)OCO3)C(CS)N1O; InChIKey IFPDMYFQTNXKKD-YVNMAJEFSA-M; synonyms (S)-N-[3-(3,4-Methylenedioxyphenyl)-2-(mercaptomethyl)-1-oxoprolyl]glycine; KEGG C01313
(S)-N-[3-(3,4-Methylenedioxyphenyl)-2-(mercaptomethyl)-1-oxoprolyl]- (S)-alanine (cpd00962): formula C16H19N2O6S, charge -1, mass 367.0; SMILES C[C@H](NC(=O)[C@@H]1CC(c2ccc3c(c2)OCO3)C(CS)N1O)C(=O)[O-]; InChIKey LNRYWMBIOOXPID-MLHUMARHSA-M; synonyms (S)-N-[3-(3,4-Methylenedioxyphenyl)-2-(mercaptomethyl)-1-oxoprolyl]-(S)-alanine; KEGG C01314
(S)-N-[3-(3,4-Methylenedioxyphenyl)-2-(acetylthio)methyl-1- oxoprolyl]glycine benzyl ester (cpd00963): formula C24H26N2O7S, charge 0, mass 486.0; SMILES CC(=O)SCC1C(c2ccc3c(c2)OCO3)C[C@@H](C(=O)NCC(=O)OCc2ccccc2)N1O; InChIKey HGABMNDIYGDWKT-GPJFCIFZSA-N; synonyms (S)-N-[3-(3,4-Methylenedioxyphenyl)-2-(acetylthio)methyl-1-oxoprolyl]glycine benzyl ester; KEGG C01315
(S)-N-[3-(3,4-Methylenedioxyphenyl)-2-(acetylthio)methyl-1- oxoprolyl]-(S)-alanine benzyl ester (cpd00964): formula C25H28N2O7S, charge 0, mass 500.0; SMILES CC(=O)SCC1C(c2ccc3c(c2)OCO3)C[C@@H](C(=O)N[C@@H](C)C(=O)OCc2ccccc2)N1O; InChIKey VTZRKUFAIWPNRI-QOLSWGAYSA-N; synonyms (S)-N-[3-(3,4-Methylenedioxyphenyl)-2-(acetylthio)methyl-1-oxoprolyl]-(S)-alanine benzyl ester; KEGG C01316
Hg (cpd00965): formula Hg, charge 0, mass 203.0; SMILES [Hg]; InChIKey QSHDDOUJBYECFT-UHFFFAOYSA-N; synonyms Elemental mercury; Hg(0); Hg0; Hgn; Mercury; elemental mercury; mercury; mercury(0); KEGG C01319; MetaCyc HG0; ChEBI 16170; reaction: NADPH + Hg2+ => NADP + H+ + Hg (rxn02021)
NMP (cpd00970): formula C5H8O7PR, charge -2, mass 213.0; SMILES *[C@@H]1O[C@H](COP(=O)([O-])[O-])[C@@H](O)[C@H]1O; synonyms Nucleoside monophosphate; Nucleoside phosphate; KEGG C01329; reaction: ATP + H+ + NMP <=> ADP + NDP (rxn14391)
E-64 (cpd00973): formula C15H27N5O5, charge 0, mass 357.0; SMILES CC(C)C[C@H](NC(=O)[C@H]1O[C@@H]1C(=O)[O-])C(=O)NCCCC[NH+]=C(N)N; InChIKey LTLYEAJONXGNFG-DCAQKATOSA-N; synonyms Proteinase inhibitor E 64; KEGG C01341
RHg+ (cpd00975): formula HgR, charge 1, mass 203.0; SMILES [*][Hg+]; synonyms Alkylmercury; Alkylmercury ion; KEGG C01343; reaction: RHg+ <=> Hg2+ + RH (rxn06405)
dXDP (cpd00979): formula C10H11N4O11P2, charge -3, mass 426.0; SMILES O=c1[nH]c(=O)c2ncn([C@H]3C[C@H](O)[C@@H](COP(=O)([O-])OP(=O)([O-])[O-])O3)c2[nH]1; InChIKey ALCPNMZQIUFCEL-KVQBGUIXSA-K; KEGG C01347
dXTP (cpd00980): formula C10H11N4O14P3, charge -4, mass 505.0; SMILES O=c1[nH]c(=O)c2ncn([C@H]3C[C@H](O)[C@@H](COP(=O)([O-])OP(=O)([O-])OP(=O)([O-])[O-])O3)c2[nH]1; InChIKey WRTKMPONLHLBBL-KVQBGUIXSA-J; KEGG C01348
AA861 (cpd00981): formula C21H26O3, charge 0, mass 326.0; SMILES Cc1c(C)c(O)c(C=CCCC#CCCCC#CCO)c(C)c1O; InChIKey YJJCOKZDOWPHHH-UHFFFAOYSA-N; synonyms Docebenone; KEGG C01349
Mucin (cpd00984): formula C6H8O8, charge -2, mass 208.0
X-Trp (cpd00987): formula C11H11N2O2R, charge 0, mass 204.0; SMILES *[NH2+][C@@H](Cc1c[nH]c2ccccc12)C(=O)[O-]; KEGG C01365
FK506 (cpd00990): formula C44H69NO12, charge 0, mass 803.0; SMILES C=CCC1/C=C(\C)CC(C)CC(OC)C2OC(O)(C(=O)C(=O)N3CCCCC3C(=O)OC(/C(C)=C/C3CCC(O)C(OC)C3)C(C)C(O)CC1=O)C(C)CC2OC; InChIKey QJJXYPPXXYFBGM-FWWCNTFXSA-N; synonyms Advagraf; Ambap5429; BSPBio-001279; FK 506; FK-506; Fk-506; Fujimycin; LCP-Tacro; KEGG C01375; MetaCyc CPD-10016; reaction: S-Adenosyl-L-methionine + 31-O-demethylFK-506 <=> S-Adenosyl-homocysteine + H+ + FK506 (rxn25531)
Hexose (cpd00993): formula C6H12O6, charge 0, mass 180.0; reaction: Hexose + Phosphoramidate <=> NH3 + alpha-D-Hexose 1-phosphate (rxn02255)
Ketose (cpd00995): formula C6H12O6, charge 0, mass 180.0; SMILES O=C(C(O)CO)C(O)C(O)CO; InChIKey DWJZKGYQNOQQEZ-UHFFFAOYSA-N; KEGG C01383
NH2Mec (cpd00997): formula C10H9NO2, charge 0, mass 175.0; SMILES Cc1cc(=O)oc2cc(N)ccc12; InChIKey GLNDAGDHSLMOKX-UHFFFAOYSA-N; synonyms 7-Amino-4-methylcoumarin; KEGG C01386
AACOCF3 (cpd01002): formula C21H31F3O, charge 0, mass 356.0; SMILES CCCCC/C=C\C/C=C\C/C=C\C/C=C\CCCC(=O)C(F)(F)F; InChIKey PLWROONZUDKYKG-DOFZRALJSA-N; synonyms Arachidonyltrifluoromethane; KEGG C01397
Arg-OEt (cpd01005): formula C8H20N4O2, charge 2, mass 204.0; SMILES CCOC(=O)[C@@H]([NH3+])CCC[NH+]=C(N)N; InChIKey AKGWUHIOEVNNPC-LURJTMIESA-P; KEGG C01404
Boc-Asn (cpd01009): formula C9H15N2O5, charge -1, mass 231.0; SMILES CC(C)(C)OC(=O)N[C@@H](CC(N)=O)C(=O)[O-]; InChIKey FYYSQDHBALBGHX-YFKPBYRVSA-M; synonyms N-alpha-Boc-L-asparagine; KEGG C01410
Borneol (cpd01010): formula C10H18O, charge 0, mass 154.0; SMILES CC1(C)C2CCC1(C)C(O)C2; InChIKey DTGKSKDOIYIVQL-UHFFFAOYSA-N; synonyms 1,7,7-trimethylbicyclo[2.2.1]heptan-2-ol; Borneo camphor; bornyl alcohol; endo-1,7,7-trimethylbicyclo[2.2.1]heptan-2-ol; endo-2-camphanol; endo-2-hydroxycamphane; KEGG C01411; ChEBI 28093; reaction: NAD + Borneol <=> NADH + H+ + (-)-Camphor (rxn02111)
Casbene (cpd01013): formula C20H32, charge 0, mass 272.0; SMILES C/C1=C\CC/C(C)=C/C2C(CC/C(C)=C/CC1)C2(C)C; InChIKey ZJMVJDFTNPZVMB-QOCMWZQCSA-N; synonyms (2E,6E,10E)-3,7,11,15,15-pentamethylbicyclo[12.1.0]pentadeca-2,6,10-triene; KEGG C01414; MetaCyc CPD-684; ChEBI 17695; reaction: Geranylgeranyl diphosphate => PPi + Casbene (rxn01488)
Ouabain (cpd01026): formula C29H44O12, charge 0, mass 584.0; SMILES C[C@@H]1O[C@@H](O[C@H]2C[C@@H](O)[C@]3(CO)[C@H]4[C@H](O)C[C@]5(C)[C@@H](C6=CC(=O)OC6)CC[C@]5(O)[C@@H]4CC[C@]3(O)C2)[C@H](O)[C@H](O)[C@H]1O; InChIKey LPMXVESGRSUGHW-HBYQJFLCSA-N; synonyms G-Strophanthin; KEGG C01443
Tacrine (cpd01032): formula C13H15N2, charge 1, mass 199.0; SMILES Nc1c2c([nH+]c3ccccc13)CCCC2; InChIKey YLJREFDVOIBQDA-UHFFFAOYSA-O; synonyms Cognex; Romotal; Tenakrin; Tetrahydroaminacrine; Tetrahydroaminoacridine; Tetrahydroaminocrin; Tetrahydroaminocrine; cognex; KEGG C01453; MetaCyc CPD-10887
Tyr-OEt (cpd01037): formula C11H16NO3, charge 1, mass 209.0; SMILES CCOC(=O)[C@@H]([NH3+])Cc1ccc(O)cc1; InChIKey SBBWEQLNKVHYCX-JTQLQIEISA-O; KEGG C01458
Xaa-His (cpd01039): formula C8H10N4O3R, charge -1, mass 211.0; KEGG C01462
Xanthan (cpd01040): formula C13H10O, charge 0, mass 182.0; SMILES c1ccc2c(c1)Cc1ccccc1O2; InChIKey GJCOSYZMQJWQCA-UHFFFAOYSA-N; synonyms Xanthene; KEGG C01464, G12852
Acacetin (cpd01043): formula C16H11O5, charge -1, mass 284.0; SMILES COc1ccc(-c2cc(=O)c3c(O)cc([O-])cc3o2)cc1; InChIKey DANYIYRPLHHOCZ-UHFFFAOYSA-M; synonyms 4'-Methoxy-5,7-dihydroxyflavone; 4'-methoxy-5,7-dihydroxyflavone; 5,7-Dihydroxy-4'-methoxyflavone; 5,7-dihydroxy-4'-methoxyflavone; 5-hydroxy-2-(4-methoxyphenyl)-4-oxo-4H-chromen-7-olate; linarigenin; linarisenin; KEGG C01470; MetaCyc CPD-1095; ChEBI 57284; reaction: S-Adenosyl-L-methionine + Apigenin <=> S-Adenosyl-homocysteine + H+ + Acacetin (rxn02548)
Atropine (cpd01049): formula C17H24NO3, charge 1, mass 289.0; SMILES C[NH+]1[C@@H]2CC[C@H]1C[C@@H](OC(=O)C(CO)c1ccccc1)C2; InChIKey RKUNBYITZUJHSG-SPUOUPEWSA-O; synonyms (3-endo,8-syn)-3-[(3-hydroxy-2-phenylpropanoyl)oxy]-8-methyl-8-azoniabicyclo[3.2.1]octane; atropinium cation; atropinium(1+); d1-hyoscyamine; dl-Hyoscyamine; hyoscyamine; rac-tropan-3alpha-yl 3-hydroxy-2-phenylpropanoate; KEGG C01479; MetaCyc ATROPINE; ChEBI 57858; reaction: H2O + Atropine => H+ + Tropine + Tropate (rxn02542)
Casein K (cpd01051): formula C5H10N2O2, charge 0, mass 130.0; SMILES CNC(=O)CNC(C)=O; InChIKey FJMAXCRRCJSCIE-UHFFFAOYSA-N; KEGG C01483
Kallidin (cpd01065): formula C56H88N17O12, charge 3, mass 1190.0; SMILES NC(=[NH2+])NCCC[C@H](NC(=O)[C@H](Cc1ccccc1)NC(=O)[C@@H]1CCCN1C(=O)[C@H](CO)NC(=O)[C@H](Cc1ccccc1)NC(=O)CNC(=O)[C@@H]1CCCN1C(=O)[C@@H]1CCCN1C(=O)[C@H](CCCNC(N)=[NH2+])NC(=O)[C@@H]([NH3+])CCCC[NH3+])C(=O)[O-]; InChIKey FYSKZKQBTVLYEQ-FSLKYBNLSA-Q; synonyms Lysyl-bradykinin; Lysylbradykinin; KEGG C01505
Naproxen (cpd01073): formula C14H13O3, charge -1, mass 229.0; SMILES COc1ccc2cc([C@H](C)C(=O)[O-])ccc2c1; InChIKey CMWTZPSULFXXJA-VIFPVBQESA-M; synonyms (2S)-2-(6-methoxynaphthalen-2-yl)propanoate; (S)-6-Methoxy-alpha-methyl-2-naphthaleneacetate; (S)-naproxen; Aleve; Anaprox; Antalgin; Apranax; KEGG C01517; MetaCyc CPD-15518
Pregnane (cpd01075): formula C21H36, charge 0, mass 288.0; SMILES CC[C@H]1CC[C@H]2[C@@H]3CC[C@@H]4CCCC[C@]4(C)[C@H]3CC[C@]12C; InChIKey JWMFYGXQPXQEEM-NUNROCCHSA-N; synonyms 5beta-Pregnane; KEGG C01523
Ricinine (cpd01076): formula C8H8N2O2, charge 0, mass 164.0; SMILES COc1ccn(C)c(=O)c1C#N; InChIKey PETSAYFQSGAEQY-UHFFFAOYSA-N; synonyms 1,2-dihydro-4-methoxy-1-methyl-2-oxo-3-pyridimecarbonitrile; 4-methoxy-1-methyl-2-oxo-1,2-dihydropyridine-3-carbonitrile; KEGG C01526; MetaCyc RICININE; ChEBI 18043; reaction: 2 H2O + Ricinine => NH3 + 3-Carboxy-4-methoxy-N-methyl-2-pyridone (rxn02567)
Sulindac (cpd01081): formula C20H16FO3S, charge -1, mass 355.0; SMILES CC1=C(CC(=O)[O-])c2cc(F)ccc2/C1=C\c1ccc(S(C)=O)cc1; InChIKey MLKXDPUZXIRXEP-MFOYZWKCSA-M; KEGG C01531; MetaCyc CPD0-2556
Urethane (cpd01084): formula C3H7NO2, charge 0, mass 89.0; SMILES CCOC(N)=O; InChIKey JOYRKODLDBILNP-UHFFFAOYSA-N; synonyms Ethyl carbamate; carbamic acid ethyl ester; ethyl carbamate; urethan; KEGG C01537; MetaCyc URETHAN; ChEBI 17967; reaction: H2O + H+ + Urethane => CO2 + NH3 + Ethanol (rxn01698)
Warfarin (cpd01086): formula C19H15O4, charge -1, mass 307.0; SMILES CC(=O)CC(c1ccccc1)c1c([O-])c2ccccc2oc1=O; InChIKey PJVWKTKQMONHTI-UHFFFAOYSA-M; KEGG C01541
Amastatin (cpd01093): formula C21H37N4O8, charge -1, mass 473.0; SMILES CC(C)C[C@@H]([NH3+])[C@H](O)C(=O)N[C@H](C(=O)N[C@H](C(=O)N[C@@H](CC(=O)[O-])C(=O)[O-])C(C)C)C(C)C; InChIKey QFAADIRHLBXJJS-ZAZJUGBXSA-M; KEGG C01552